K+ (cpd00205) in ModelSEED biochemistry

formula K, charge 1, mass 39.0; SMILES [K+]; InChIKey NPYPAHLBTDXSSS-UHFFFAOYSA-N

Synonyms: K(+); KI; POTASSIUM ION; Potassium; Potassium cation; Potassium ion; Potassium(1+); potassium

KEGG C00238; MetaCyc K+; ChEBI 29103; BiGG k

Formed in:
- K+ [outside] <=> K+ [inside] (rxn05206, EC 1.A.1.-.-)
- Zn2+ [inside] + H+ [outside] + K+ [outside] <=> Zn2+ [outside] + H+ [inside] + K+ [inside] (rxn05315)
- H+ [outside] + K+ [outside] + Cd2+ [inside] <=> H+ [inside] + K+ [inside] + Cd2+ [outside] (rxn05517)
- H+ [outside] + K+ [outside] <=> H+ [inside] + K+ [inside] (rxn05595, EC 2.A.37.-.-)
- H+ [outside] + K+ [inside] <=> H+ [inside] + K+ [outside] (rxn05596, EC 2.A.37.-.-)
- H2O [inside] + ATP [inside] + K+ [outside] => ADP [inside] + Phosphate [inside] + H+ [inside] + K+ [inside] (rxn08762, EC 3.6.3.10, 3.6.3.12)
- H2O [inside] + ATP [inside] + K+ [outside] => ADP [inside] + Phosphate [inside] + H+ [outside] + K+ [inside] (rxn10558)
- H2O [inside] + ATP [inside] + K+ [outside] + Na+ [inside] <=> ADP [inside] + Phosphate [inside] + H+ [inside] + K+ [inside] + Na+ [outside] (rxn10578)
- K+ [inside] + Na+ [outside] <=> K+ [outside] + Na+ [inside] (rxn10820)
- NH3 [outside] + K+ [inside] <=> NH3 [inside] + K+ [outside] (rxn10868)
- H2O [inside] + ATP [inside] + H+ [inside] + K+ [outside] => ADP [inside] + Phosphate [inside] + 2 H+ [outside] + K+ [inside] (rxn13842)
- H2O [inside] + ATP [inside] + 2 K+ [outside] + 3 Na+ [inside] <=> ADP [inside] + Phosphate [inside] + H+ [inside] + 2 K+ [inside] + 3 Na+ [outside] (rxn18910, EC 3.6.3.9, 7.2.2.l)
- 2 H+ [outside] + K+ [inside] <=> 2 H+ [inside] + K+ [outside] (rxn41398)
- Ca2+ [outside] + K+ [outside] + 4 Na+ [inside] <=> Ca2+ [inside] + K+ [inside] + 4 Na+ [outside] (rxn56825)
- L-Glutamate [outside] + H+ [outside] + K+ [inside] + 3 Na+ [outside] <=> L-Glutamate [inside] + H+ [inside] + K+ [outside] + 3 Na+ [inside] (rxn56978)
- K+ [outside] + Na+ [outside] <=> K+ [inside] + Na+ [inside] (rxn58497)
Consumed in:
- 5.641 Cl- + 20.461 K+ <=> Materials (rxn31597)